dctB to ydbD operon
Bacillus subtilis 168, SubtiWiki

Genes in order:
1. dctB (BSU_04440): C4-dicarboxylate binding protein
2. ydbD (BSU_04430): unknown

Sigma factor: sigB
